Relations of Homo sapiens CMTM1 in Comparative Toxicogenomics Database, through Pathway Commons
Gene-to-gene relations here were derived automatically, often by joining two papers through a shared chemical. They need not mean that one gene acts on the other.

CMTM1 has its expression controlled by NOG [PMID 27188386].
CMTM1 is affected by CGP 52608 [PMID 28238834]; N(alpha)-methyl-L-tryptophan [PMID 31054353]; S-(1,2-dichlorovinyl)-L-cysteine [PMID 35811015]; aristolochic acid A [PMID 33212167]; benzo[a]pyrene [PMID 22316170, 27901495]; cisplatin [PMID 27392435]; decabromodiphenyl ether [PMID 24834073]; dorsomorphin [PMID 27188386]; lipopolysaccharide [PMID 35811015]; perfluorohexanesulfonic acid [PMID 25812627]; perfluorononanoic acid [PMID 25812627]; perfluorooctane-1-sulfonic acid [PMID 25812627]; perfluorooctanoic acid [PMID 25812627]; pesticide [PMID 30248838]; tert-butyl hydroperoxide [PMID 29432895]; vorinostat [PMID 26272509, 27188386].
CMTM1 is in a complex with RORA.